Scribble_complex_DLG1-LLGL1_variant
Type: complex
Organism: Homo sapiens
Identifier: SIGNOR-C511
Members: DLG1, SCRIB, LLGL1

Targets:
1. Scribble_complex_DLG1-LLGL1_variant (complex) up-regulates Cell_polarity (phenotype) (indirect). PMID 23397623